Possible Homo sapiens genes, matched automatically to the figure's text: IL18, NCF2, NCF1, AIR

Caption: The hypothetical role of functional genes in peripheral blood monocytes in regulating the generation of core exhaled VOC biomarkers. Tumour cells shape an immunosuppressive tumour microenvironment by releasing inflammatory molecules (such as cytokines and chemokines) and neurotransmitters (such as GABA). These molecules also form the blood-tumour barrier (BTB) by altering the permeability of the blood–brain barrier (BBB), allowing them to enter the circulatory system and suppress the systemic immune response in PBT patients. The immune-suppressive functions of NCF1 and NCF2 promote the expression of the kynurenine pathway in tryptophan metabolism, reducing the production of the volatile metabolite indole, which ultimately leads to a decrease in the exhaled indole concentration. Fig. 7 was created with BioRender.com
Paper: AI-driven breath biopsy from a case-control study assists in the early detection of paediatric brain tumours. Shangzhewen Li, et al. eBioMedicine. 2025 Dec;122(NA). PMC12790591, F7
Pathway figure: Hypothetical role of functional genes in peripheral blood monocytes in regulating the generation of core exhaled VOC biomarkers
